Curated chemical-gene interactions, Comparative Toxicogenomics Database
Organism: Rattus norvegicus

Effects on cell and tissue processes:
- [ammonium 2,3,3,3-tetrafluoro-2-(heptafluoropropoxy)-propanoate affects carbohydrate metabolic process] which results in increased abundance of the compound, in Liver (PMID 38583503)
- [Selenium deficiency affects carbohydrate metabolic process] which results in increased abundance of the compound, in Heart (PMID 38796086)

Compound: erythrose 4-phosphate (MeSH C026959)
